Ortholog: Mastadenovirus E1A protein
KEGG ortholog K25257

Pathways
- Viral replication (map03240)

Functional classification
- KEGG Orthology (KO) > Brite Hierarchies > Viral protein families > Viral proteins
- Viral proteins > dsDNA viruses > Human adenovirus

References
- Soriano AM et al. Adenovirus 5 E1A Interacts with E4orf3 To Regulate Viral Chromatin Organization. J Virol 93:e00157-19 (2019) PMID:30842325
